ARRB2: innate immunity interactions
Curated in InnateDB. Organism: Homo sapiens.

- ARRB2 interacts with MAPK9 (physical association). two hybrid, PMID 25416956
- ARRB2 physically interacts with AGTR1 (physical interaction). anti tag coimmunoprecipitation, fibroblast, kidney, PMID 11226259
- ARRB2 physically interacts with CAMK1G (physical interaction). gst pull down, fibroblast, kidney cell line, PMID 18408005
- ARRB2 physically interacts with CHUK (physical interaction). anti tag coimmunoprecipitation, epithelial cell, cervical cancer cell line, PMID 15173580
- ARRB2 physically interacts with DUSP16 (physical interaction). pull down, kidney cell line, PMID 15888437
- ARRB2 physically interacts with IKBKB (physical interaction). anti tag coimmunoprecipitation, epithelial cell, cervical cancer cell line, PMID 15173580
- ARRB2 physically interacts with MAP3K14 (physical interaction). anti tag coimmunoprecipitation, epithelial cell, cervical cancer cell line, PMID 15173580
- ARRB2 physically interacts with MAP3K5 (physical interaction). gst pull down, fibroblast, kidney cell line, PMID 18408005; peptide array, PMID 19782076; unspecified method, PMID 19782076
- ARRB2 physically interacts with MAPK10 (physical interaction). gst pull down, fibroblast, kidney cell line, PMID 18408005; peptide array, PMID 19782076; unspecified method, PMID 19782076
- ARRB2 physically interacts with RAF1 (physical interaction). anti tag coimmunoprecipitation, fibroblast, kidney, PMID 11226259
- ARRB2 physically interacts with TRAF6 (physical interaction). coimmunoprecipitation, kidney cell line, PMID 16378096
- Complex of 3 interactors (physical association). gst pull down, fibroblast, kidney cell line, PMID 18408005
- Complex of 3 interactors (physical association). two hybrid, PMID 21070852; anti tag coimmunoprecipitation, natural killer cell, acute lymphoblastic leukemia cell line, PMID 19828694
- Complex of 4 interactors (physical association). anti tag coimmunoprecipitation, fibroblast, kidney, PMID 11226259
- ENG interacts with ARRB2 (physical association). anti tag coimmunoprecipitation, kidney cell line, PMID 17540773; anti tag coimmunoprecipitation, kidney cell line, PMID 18775991; anti tag coimmunoprecipitation, PMID 22940691
- MAPK1 physically interacts with ARRB2 (physical interaction). anti tag coimmunoprecipitation, fibroblast, kidney, PMID 11226259
- NFKBIA physically interacts with ARRB2 (physical interaction). anti tag coimmunoprecipitation, epithelial cell, cervical cancer cell line, PMID 15173580; two hybrid, PMID 15125834; pull down, PMID 15125834
- TIGIT interacts with ARRB2 (physical association). unspecified method, PMID 24817116; coimmunoprecipitation, epithelial cell, embryonic kidney cell line, PMID 24817116